Pathway figure: Dysregulation of Cells Cycle and Apoptosis in Human Induced Pluripotent Stem Cells Chondrocytes Through p53 Pathway by HT-2 Toxin: An in vitro Study
Paper: Dysregulation of Cells Cycle and Apoptosis in Human Induced Pluripotent Stem Cells Chondrocytes Through p53 Pathway by HT-2 Toxin: An in vitro Study. Yanan Zhang, et al. Front Genet. 2021;12:677723. PMC8371750, F7
Candidate Homo sapiens genes, from OCR of the figure and alias matching: CDK6, FAS, CASP3, CASP9

Caption: Schematic illustration of HT-2 toxin damaged the differentiating hiPSC chondrocytes by damaging cellular ultrastructure, dysregulating cell cycle, and increasing cell apoptosis through p53. hiPSC, human induced pluripotent stem cell.
